Acetylcysteine (part 6 of 10)
Rattus norvegicus, Comparative Toxicogenomics Database, MeSH D000111

- Acetylcysteine inhibits the reaction [Doxorubicin results in increased phosphorylation of RELA protein] (PMID 29087013)
- Acetylcysteine inhibits the reaction [ferrous sulfate affects the localization of RELA protein] (PMID 28583816)
- Acetylcysteine inhibits the reaction [Lipopolysaccharides affects the localization of RELA protein] (PMID 11970852)
- Acetylcysteine inhibits the reaction [Particulate Matter results in increased expression of RELA protein] (PMID 35285579)
- Acetylcysteine inhibits the reaction [Particulate Matter results in increased expression of RELA protein modified form] (PMID 35285579)
- Acetylcysteine inhibits the reaction [Smoke affects the localization of RELA protein] (PMID 22664789)
- Acetylcysteine inhibits the reaction [TNF protein affects the localization of RELA protein] (PMID 23774252)
- Acetylcysteine inhibits the reaction [Lipopolysaccharides affects the localization of RELB protein] (PMID 11970852)
- Acetylcysteine inhibits the reaction [ioxitalamic acid results in increased expression of REN protein] (PMID 19945959)
- [indole-3-carbinol co-treated with Diethylnitrosamine co-treated with Acetylcysteine] results in decreased expression of RGS16 mRNA (PMID 22129741)
- [indole-3-carbinol co-treated with Diethylnitrosamine co-treated with Acetylcysteine] results in decreased expression of RGSL2H mRNA (PMID 22129741)
- Acetylcysteine inhibits the reaction [Cholesterol analog results in increased expression of RIPK2 mRNA] (PMID 19477266)
- Acetylcysteine inhibits the reaction [1,3-dichloro-2-propanol results in increased expression of RIPK3 protein] (PMID 36000575)
- [indole-3-carbinol co-treated with Diethylnitrosamine co-treated with Acetylcysteine] results in decreased expression of RNASE2 mRNA (PMID 22129741)
- [indole-3-carbinol co-treated with Diethylnitrosamine co-treated with Acetylcysteine] results in decreased expression of RNF125 mRNA (PMID 22129741)
- [indole-3-carbinol co-treated with Diethylnitrosamine co-treated with Acetylcysteine] results in decreased expression of RORA mRNA (PMID 22129741)
- Acetylcysteine inhibits the reaction [4-nonylphenol results in decreased phosphorylation of RPS6KB1 protein] (PMID 26804764)
- Acetylcysteine inhibits the reaction [Cadmium Chloride results in increased phosphorylation of RPS6KB1 protein] (PMID 21195169)
- Acetylcysteine inhibits the reaction [[indole-3-carbinol co-treated with Diethylnitrosamine] results in increased expression of RTP1 mRNA] (PMID 22129741)
- [indole-3-carbinol co-treated with Diethylnitrosamine co-treated with Acetylcysteine] results in decreased expression of RTP1 mRNA (PMID 22129741)
- Acetylcysteine inhibits the reaction [Dexamethasone affects the expression of RUNX2 mRNA] (PMID 24239970)
- Acetylcysteine inhibits the reaction [Dietary Fats results in increased expression of S100A4 mRNA] (PMID 21051528)
- Acetylcysteine inhibits the reaction [Isoproterenol results in increased expression of S100A9 protein] (PMID 32924446)
- [indole-3-carbinol co-treated with Diethylnitrosamine co-treated with Acetylcysteine] results in decreased expression of SCD1 mRNA (PMID 22129741)
- [indole-3-carbinol co-treated with Diethylnitrosamine co-treated with Acetylcysteine] results in decreased expression of SDR16C6 mRNA (PMID 22129741)
- [indole-3-carbinol co-treated with Diethylnitrosamine co-treated with Acetylcysteine] results in decreased expression of SELENOI mRNA (PMID 22129741)
- [indole-3-carbinol co-treated with Diethylnitrosamine co-treated with Acetylcysteine] results in decreased expression of SFRP2 mRNA (PMID 22129741)
- Acetylcysteine inhibits the reaction [sodium arsenite results in increased expression of and results in increased phosphorylation of SHC1 protein] (PMID 33360347)
- [indole-3-carbinol co-treated with Diethylnitrosamine co-treated with Acetylcysteine] results in decreased expression of SHISA2 mRNA (PMID 22129741)
- Acetylcysteine inhibits the reaction [Cadmium Chloride results in decreased expression of SIRT1 protein] (PMID 36493885)
- Acetylcysteine inhibits the reaction [[nonylphenol co-treated with octylphenol] results in decreased expression of SIRT1 protein] (PMID 38642822)
- Acetylcysteine inhibits the reaction [sodium arsenite results in decreased expression of SIRT1 protein] (PMID 33360347)
- Acetylcysteine inhibits the reaction [bisphenol A results in decreased expression of SIRT3 protein] (PMID 30641872)
- Acetylcysteine inhibits the reaction [Hydrogen Peroxide results in decreased expression of SIRT3 mRNA] (PMID 30104959)
- Acetylcysteine inhibits the reaction [Hydrogen Peroxide results in decreased expression of SIRT3 protein] (PMID 30104959)
- [indole-3-carbinol co-treated with Diethylnitrosamine co-treated with Acetylcysteine] results in decreased expression of SLA2 mRNA (PMID 22129741)
- [indole-3-carbinol co-treated with Diethylnitrosamine co-treated with Acetylcysteine] results in decreased expression of SLC12A3 mRNA (PMID 22129741)
- [indole-3-carbinol co-treated with Diethylnitrosamine co-treated with Acetylcysteine] results in decreased expression of SLC14A2 mRNA (PMID 22129741)
- Acetylcysteine inhibits the reaction [cobaltous chloride results in decreased expression of SLC1A2 protein] (PMID 22895544)
- Acetylcysteine inhibits the reaction [Cocaine results in decreased expression of SLC1A2 protein] (PMID 19717140)
- Acetylcysteine inhibits the reaction [Cisplatin results in increased expression of SLC22A24 protein] (PMID 26230185)
- Acetylcysteine affects the reaction [Methylmercury Compounds results in decreased transport of SLC22A5 protein] (PMID 22900493)
- Acetylcysteine inhibits the reaction [Mercuric Chloride results in decreased transport of SLC22A5 protein] (PMID 22900493)
- SLC22A8 protein results in increased uptake of [mercuric oxide co-treated with Acetylcysteine] (PMID 12606766)
- [indole-3-carbinol co-treated with Diethylnitrosamine co-treated with Acetylcysteine] results in decreased expression of SLC24A2 mRNA (PMID 22129741)
- Acetylcysteine inhibits the reaction [Hydrogen Peroxide results in decreased activity of SLC25A20 protein] (PMID 23402788)
- [indole-3-carbinol co-treated with Diethylnitrosamine co-treated with Acetylcysteine] results in decreased expression of SLC25A47 mRNA (PMID 22129741)
- [Acetylcysteine co-treated with Dietary Fats] results in increased expression of SLC27A2 mRNA (PMID 21051528)
- [Acetylcysteine co-treated with Atorvastatin] inhibits the reaction [sodium arsenite affects the localization of SLC4A1 protein] (PMID 20946910)
- Acetylcysteine inhibits the reaction [bisphenol A results in decreased expression of SLC5A5 mRNA] (PMID 30352396)
- [indole-3-carbinol co-treated with Diethylnitrosamine co-treated with Acetylcysteine] results in decreased expression of SLC6A6 mRNA (PMID 22129741)
- Acetylcysteine inhibits the reaction [Cocaine results in decreased expression of SLC7A11 protein] (PMID 19717140)
- [indole-3-carbinol co-treated with Diethylnitrosamine co-treated with Acetylcysteine] results in decreased expression of SLC7A14 mRNA (PMID 22129741)
- [indole-3-carbinol co-treated with Diethylnitrosamine co-treated with Acetylcysteine] results in decreased expression of SLFN8 mRNA (PMID 22129741)
- Acetylcysteine inhibits the reaction [Cadmium results in increased expression of SNCA mRNA] (PMID 34816377)
- Acetylcysteine inhibits the reaction [Lead results in increased expression of SNCA mRNA] (PMID 34816377)
- Acetylcysteine inhibits the reaction [Silicon Dioxide analog results in increased expression of SNCA protein] (PMID 27613482)
- [indole-3-carbinol co-treated with Diethylnitrosamine co-treated with Acetylcysteine] results in decreased expression of SNTG1 mRNA (PMID 22129741)
- Acetylcysteine inhibits the reaction [Cadmium results in decreased expression of SOD1 mRNA] (PMID 34816377)
- Acetylcysteine inhibits the reaction [Chlorpyrifos results in decreased expression of SOD1 protein] (PMID 22714038)
- Acetylcysteine inhibits the reaction [Diclofenac results in decreased activity of SOD1 protein] (PMID 28535741)
- Acetylcysteine inhibits the reaction [Lead results in decreased expression of SOD1 mRNA] (PMID 34816377)
- Acetylcysteine inhibits the reaction [methylmercuric chloride results in decreased expression of SOD1 protein] (PMID 36813253)
- Acetylcysteine inhibits the reaction [Atorvastatin results in increased expression of SOD2 mRNA] (PMID 21775390)
- Acetylcysteine inhibits the reaction [bisphenol A results in increased acetylation of SOD2 protein] (PMID 30641872)
- Acetylcysteine inhibits the reaction [Chlorpyrifos results in decreased expression of SOD2 protein] (PMID 22714038)
- Acetylcysteine inhibits the reaction [Glucose results in decreased expression of SOD2 mRNA] (PMID 23159718)
- Acetylcysteine inhibits the reaction [Glucose results in decreased expression of SOD2 protein] (PMID 23159718)
- Acetylcysteine inhibits the reaction [Hydrogen Peroxide results in decreased activity of SOD2 protein] (PMID 30104959)
- Acetylcysteine inhibits the reaction [Hydrogen Peroxide results in increased acetylation of SOD2 protein] (PMID 30104959)
- Acetylcysteine inhibits the reaction [Monocrotophos results in decreased expression of SOD2 mRNA] (PMID 35403558)
- Acetylcysteine inhibits the reaction [cobaltous chloride results in decreased expression of SOD3 mRNA] (PMID 21804221)
- Acetylcysteine inhibits the reaction [Doxorubicin results in decreased expression of SOD3 protein] (PMID 34358621)
- Acetylcysteine inhibits the reaction [sodium arsenite results in decreased expression of SP1 protein] (PMID 33360347)
- Acetylcysteine inhibits the reaction [Glucose results in increased expression of and results in increased activity of SPHK1 protein] (PMID 21998146)
- [indole-3-carbinol co-treated with Diethylnitrosamine co-treated with Acetylcysteine] results in decreased expression of SPOCK2 mRNA (PMID 22129741)
- Acetylcysteine inhibits the reaction [Allylamine results in increased expression of SPP1 mRNA] (PMID 15910882)
- Acetylcysteine inhibits the reaction [cobaltous chloride results in increased expression of SPP1 protein] (PMID 19356721)
- Acetylcysteine inhibits the reaction [decamethrin results in increased expression of SQSTM1 protein] (PMID 26588882)
- Acetylcysteine inhibits the reaction [Lipopolysaccharides results in increased expression of SQSTM1 protein] (PMID 39031462)
- Acetylcysteine inhibits the reaction [N-(1,3-dimethylbutyl)-N'-phenyl-p-phenylenediamine quinone results in increased expression of SQSTM1 protein] (PMID 38604309)
- Acetylcysteine promotes the reaction [manganese chloride results in increased expression of SQSTM1 protein] (PMID 29222055)
- [indole-3-carbinol co-treated with Diethylnitrosamine co-treated with Acetylcysteine] results in decreased expression of SRMS mRNA (PMID 22129741)
- Acetylcysteine inhibits the reaction [Dimethoate results in decreased expression of STAR mRNA] (PMID 26769589)
- Acetylcysteine inhibits the reaction [nickel sulfate results in decreased expression of STAR mRNA] (PMID 29567110)
- Acetylcysteine inhibits the reaction [nickel sulfate results in decreased expression of STAR protein] (PMID 29567110)
- Acetylcysteine inhibits the reaction [Hydrogen Peroxide results in increased phosphorylation of STAT1 protein] (PMID 17607690)
- Acetylcysteine inhibits the reaction [Streptozocin results in decreased phosphorylation of STAT3 protein] (PMID 21912612)
- Allopurinol promotes the reaction [Acetylcysteine inhibits the reaction [Streptozocin results in decreased phosphorylation of STAT3 protein]] (PMID 21912612)
- Acetylcysteine inhibits the reaction [Ceruletide results in increased expression of STING1 protein] (PMID 38462915)
- Acetylcysteine promotes the reaction [saikosaponin D inhibits the reaction [Ceruletide results in increased expression of STING1 protein]] (PMID 38462915)
- [indole-3-carbinol co-treated with Diethylnitrosamine co-treated with Acetylcysteine] results in decreased expression of SVS3A mRNA (PMID 22129741)
- [Acetylcysteine co-treated with Dexamethasone] results in decreased expression of SYT7 mRNA (PMID 21888768)
- [indole-3-carbinol co-treated with Diethylnitrosamine co-treated with Acetylcysteine] results in decreased expression of TAAR7E mRNA (PMID 22129741)
- [indole-3-carbinol co-treated with Diethylnitrosamine co-treated with Acetylcysteine] results in decreased expression of TAS2R108 mRNA (PMID 22129741)
- [indole-3-carbinol co-treated with Diethylnitrosamine co-treated with Acetylcysteine] results in decreased expression of TCP10B mRNA (PMID 22129741)
- Acetylcysteine inhibits the reaction [[[Cadmium Chloride results in increased abundance of Cadmium] which co-treated with hydroquinone] results in decreased expression of TET1 mRNA] (PMID 33188856)
- Acetylcysteine inhibits the reaction [hydroquinone results in decreased expression of TET1 mRNA] (PMID 33188856)
- [[Cadmium Chloride results in increased abundance of Cadmium] which co-treated with Acetylcysteine] results in decreased expression of TET1 mRNA (PMID 33188856)
- Acetylcysteine inhibits the reaction [Atorvastatin results in increased expression of TFAM mRNA] (PMID 21775390)
- Acetylcysteine inhibits the reaction [Cadmium Chloride results in decreased expression of TFAM mRNA] (PMID 36493885)
- Acetylcysteine inhibits the reaction [Monocrotophos results in decreased expression of TFAM mRNA] (PMID 35403558)
- Acetylcysteine inhibits the reaction [sodium bisulfite results in decreased expression of TFAM mRNA] (PMID 26980303)
- Acetylcysteine inhibits the reaction [Nitrofurazone results in increased expression of TGFA mRNA] (PMID 15945272)
- Acetylcysteine inhibits the reaction [Cadmium Chloride results in increased expression of TGFB1 mRNA] (PMID 36493885)
- Acetylcysteine inhibits the reaction [Glucose results in increased expression of TGFB1 mRNA] (PMID 23159718)
- Acetylcysteine inhibits the reaction [Glucose results in increased expression of TGFB1 protein] (PMID 23159718)
- Buthionine Sulfoximine inhibits the reaction [Acetylcysteine results in decreased expression of TGFBR1 mRNA] (PMID 17602960)
- Buthionine Sulfoximine inhibits the reaction [Acetylcysteine results in decreased expression of TGFBR1 protein] (PMID 17602960)
- Buthionine Sulfoximine inhibits the reaction [Acetylcysteine results in decreased expression of TGFBR2 mRNA] (PMID 17602960)
- Buthionine Sulfoximine inhibits the reaction [Acetylcysteine results in decreased expression of TGFBR2 protein] (PMID 17602960)
- Acetylcysteine inhibits the reaction [Particulate Matter analog results in decreased activity of TGM1 protein] (PMID 15541757)
- Acetylcysteine inhibits the reaction [Vehicle Emissions analog results in decreased activity of TGM1 protein] (PMID 15541757)
- Acetylcysteine inhibits the reaction [Particulate Matter analog results in decreased activity of TGM2 protein] (PMID 15541757)
- Acetylcysteine inhibits the reaction [Vehicle Emissions analog results in decreased activity of TGM2 protein] (PMID 15541757)
- Acetylcysteine inhibits the reaction [Chlorpyrifos results in decreased expression of TH protein] (PMID 22714038)
- [Ascorbic Acid co-treated with alpha-Tocopherol co-treated with Acetylcysteine] results in decreased expression of TH protein (PMID 25891525)
- Acetylcysteine inhibits the reaction [[[Cadmium Chloride results in increased abundance of Cadmium] which co-treated with hydroquinone] results in decreased expression of TIMP2 mRNA] (PMID 33188856)
- Acetylcysteine inhibits the reaction [[Cadmium Chloride results in increased abundance of Cadmium] which results in decreased expression of TIMP2 mRNA] (PMID 33188856)
- Acetylcysteine inhibits the reaction [[[Cadmium Chloride results in increased abundance of Cadmium] which co-treated with hydroquinone] results in decreased expression of TIMP3 mRNA] (PMID 33188856)
- Acetylcysteine inhibits the reaction [[Cadmium Chloride results in increased abundance of Cadmium] which results in decreased expression of TIMP3 mRNA] (PMID 33188856)
- Acetylcysteine inhibits the reaction [hydroquinone results in decreased expression of TIMP3 mRNA] (PMID 33188856)
- Acetylcysteine inhibits the reaction [Glyphosate results in decreased expression of TJP1 protein] (PMID 34906888)
- Acetylcysteine inhibits the reaction [tributyltin results in decreased expression of TJP1 protein] (PMID 26079211)
- [indole-3-carbinol co-treated with Diethylnitrosamine co-treated with Acetylcysteine] results in decreased expression of TMEM140 mRNA (PMID 22129741)
- Acetylcysteine analog inhibits the reaction [2-chloroethyl ethyl sulfide results in increased expression of TNF protein] (PMID 18257742)
- Acetylcysteine analog inhibits the reaction [Lipopolysaccharides results in increased expression of TNF protein] (PMID 18257742)
- Acetylcysteine inhibits the reaction [Acrylamide results in increased expression of TNF protein] (PMID 29426002)
- Acetylcysteine inhibits the reaction [Acrylonitrile results in increased expression of TNF mRNA] (PMID 26332274)
- Acetylcysteine inhibits the reaction [[Buthionine Sulfoximine co-treated with Lipopolysaccharides] results in increased secretion of TNF protein] (PMID 11970852)
- Acetylcysteine inhibits the reaction [Buthionine Sulfoximine results in increased secretion of TNF protein] (PMID 11970852)
- Acetylcysteine inhibits the reaction [Cadmium Chloride results in increased expression of TNF mRNA] (PMID 36493885)
- Acetylcysteine inhibits the reaction [Cadmium results in increased expression of TNF protein] (PMID 33740178)
- Acetylcysteine inhibits the reaction [Cholesterol analog results in increased expression of TNF mRNA] (PMID 19477266)
- Acetylcysteine inhibits the reaction [cupric chloride results in increased secretion of TNF protein] (PMID 24530511)
- Acetylcysteine inhibits the reaction [cypermethrin results in increased expression of TNF protein] (PMID 23900960)
- Acetylcysteine inhibits the reaction [Diclofenac results in increased expression of TNF mRNA] (PMID 28535741)
- Acetylcysteine inhibits the reaction [Diclofenac results in increased expression of TNF protein] (PMID 28535741)
- Acetylcysteine inhibits the reaction [Fenitrothion results in increased expression of TNF protein] (PMID 30639957)
- Acetylcysteine inhibits the reaction [Fenitrothion results in increased secretion of TNF protein] (PMID 31173782)
- Acetylcysteine inhibits the reaction [lipopolysaccharide, E coli O55-B5 results in increased expression of TNF protein] (PMID 30529211)
- Acetylcysteine inhibits the reaction [Lipopolysaccharides results in increased secretion of TNF protein] (PMID 11970852)
- Acetylcysteine inhibits the reaction [Mechlorethamine results in increased expression of TNF protein] (PMID 38513841)
- Acetylcysteine inhibits the reaction [Nicotine results in increased expression of TNF protein] (PMID 17216608)
- Acetylcysteine inhibits the reaction [Nitric Oxide deficiency results in increased expression of TNF protein] (PMID 15451797)
- Acetylcysteine inhibits the reaction [Nitrofurazone results in increased expression of TNF mRNA] (PMID 15945272)
- Acetylcysteine inhibits the reaction [Norepinephrine results in increased secretion of TNF protein] (PMID 15158148)
- Acetylcysteine inhibits the reaction [Palmitates results in increased expression of TNF mRNA] (PMID 17471172)
- Acetylcysteine inhibits the reaction [Palmitates results in increased expression of TNF protein] (PMID 17471172)
- Acetylcysteine inhibits the reaction [Palmitic Acid results in increased expression of TNF mRNA] (PMID 30259999)
- Acetylcysteine inhibits the reaction [[Paraquat co-treated with Maneb] results in increased expression of TNF mRNA] (PMID 23159886)
- Acetylcysteine inhibits the reaction [Paraquat results in increased expression of TNF mRNA] (PMID 23159886)
- Acetylcysteine inhibits the reaction [Particulate Matter results in increased expression of TNF protein] (PMID 35285579)
- Acetylcysteine inhibits the reaction [Silicon Dioxide results in increased expression of TNF protein] (PMID 33720480)
- Acetylcysteine inhibits the reaction [[sodium arsenite results in increased abundance of Arsenic] which results in increased expression of TNF protein] (PMID 32402895)
- Acetylcysteine inhibits the reaction [Streptozocin results in increased expression of TNF protein] (PMID 21912612)
- Acetylcysteine inhibits the reaction [Tetradecanoylphorbol Acetate results in increased expression of TNF protein] (PMID 17071120)
- Acetylcysteine inhibits the reaction [TNF protein results in increased abundance of Reactive Oxygen Species] (PMID 23774252)
- Acetylcysteine promotes the reaction [caryophyllene inhibits the reaction [lipopolysaccharide, E coli O55-B5 results in increased expression of TNF protein]] (PMID 30529211)
- Acetylcysteine promotes the reaction [Doxorubicin results in increased expression of TNF mRNA] (PMID 11124598)
- Acetylcysteine inhibits the reaction [tetrachlorobenzoquinone results in increased expression of TNFRSF10B mRNA] (PMID 27484784)
- Acetylcysteine inhibits the reaction [tetrachlorobenzoquinone results in increased expression of TNFRSF10B protein] (PMID 27484784)
- [indole-3-carbinol co-treated with Diethylnitrosamine co-treated with Acetylcysteine] results in decreased expression of TNFRSF13C mRNA (PMID 22129741)
- [indole-3-carbinol co-treated with Diethylnitrosamine co-treated with Acetylcysteine] results in decreased expression of TNFRSF1B mRNA (PMID 22129741)
- Acetylcysteine inhibits the reaction [[Lithium Carbonate results in increased abundance of Lithium] which results in increased expression of TNNI3 protein] (PMID 31928237)
- Acetylcysteine inhibits the reaction [[indole-3-carbinol co-treated with Diethylnitrosamine] results in increased expression of TOR3A mRNA] (PMID 22129741)
- [indole-3-carbinol co-treated with Diethylnitrosamine co-treated with Acetylcysteine] results in decreased expression of TOR3A mRNA (PMID 22129741)
- Acetylcysteine inhibits the reaction [7-ketocholesterol results in increased expression of TP53 protein] (PMID 25845326)
- Acetylcysteine inhibits the reaction [Aflatoxin B1 promotes the reaction [fumonisin B1 results in increased expression of TP53 protein]] (PMID 28181396)
- Acetylcysteine inhibits the reaction [Aflatoxin B1 results in increased expression of TP53 protein] (PMID 28181396)
- Acetylcysteine inhibits the reaction [[Cadmium Chloride results in increased abundance of Cadmium] which results in increased expression of TP53 protein] (PMID 33031904)
- Acetylcysteine inhibits the reaction [Cadmium Chloride results in increased expression of TP53 protein] (PMID 36493885)
- Acetylcysteine inhibits the reaction [Cadmium results in increased phosphorylation of TP53 protein] (PMID 27658547)
- Acetylcysteine inhibits the reaction [Fenitrothion results in increased expression of TP53 mRNA] (PMID 31173782)
- Acetylcysteine inhibits the reaction [fumonisin B1 promotes the reaction [Aflatoxin B1 results in increased expression of TP53 protein]] (PMID 28181396)
- Acetylcysteine inhibits the reaction [Isoproterenol results in increased expression of and results in increased phosphorylation of TP53 protein] (PMID 32924446)
- Acetylcysteine inhibits the reaction [Potassium Dichromate results in increased expression of TP53 protein] (PMID 18563748)
- Acetylcysteine inhibits the reaction [[sodium arsenite results in increased abundance of Arsenic] which results in increased expression of TP53 mRNA] (PMID 32402895)
- Acetylcysteine inhibits the reaction [Allylamine results in increased expression of TPM1 mRNA] (PMID 15910882)
- Acetylcysteine inhibits the reaction [bisphenol A results in decreased expression of TPO mRNA] (PMID 30352396)
- [indole-3-carbinol co-treated with Diethylnitrosamine co-treated with Acetylcysteine] results in decreased expression of TRIB1 mRNA (PMID 22129741)
- Acetylcysteine inhibits the reaction [4-hydroxy-2-nonenal results in increased expression of TRIB3 mRNA] (PMID 24291486)
- [indole-3-carbinol co-treated with Diethylnitrosamine co-treated with Acetylcysteine] results in decreased expression of TROAP mRNA (PMID 22129741)
- [indole-3-carbinol co-treated with Diethylnitrosamine co-treated with Acetylcysteine] results in decreased expression of TRPC7 mRNA (PMID 22129741)
- Acetylcysteine inhibits the reaction [Cadmium Chloride results in increased phosphorylation of TSC2 protein] (PMID 21195169)
- Acetylcysteine inhibits the reaction [cobaltous chloride results in decreased expression of TSP1 mRNA] (PMID 20524210)
- [indole-3-carbinol co-treated with Diethylnitrosamine co-treated with Acetylcysteine] results in decreased expression of TTC7B mRNA (PMID 22129741)
- [indole-3-carbinol co-treated with Diethylnitrosamine co-treated with Acetylcysteine] results in decreased expression of TTC9B mRNA (PMID 22129741)
- [indole-3-carbinol co-treated with Diethylnitrosamine co-treated with Acetylcysteine] results in decreased expression of TXNDC8 mRNA (PMID 22129741)
- Acetylcysteine inhibits the reaction [Cadmium Chloride results in decreased expression of UCP2 mRNA] (PMID 36493885)
- Acetylcysteine inhibits the reaction [Hydrogen Peroxide results in increased expression of UCP2 protein] (PMID 30104959)
- Acetylcysteine inhibits the reaction [pirinixic acid results in increased expression of UCP2 protein] (PMID 18183618)
- Acetylcysteine inhibits the reaction [[indole-3-carbinol co-treated with Diethylnitrosamine] results in increased expression of UGT1A6 mRNA] (PMID 22129741)
- Acetylcysteine inhibits the reaction [Vitamin K 3 results in increased activity of UGT1A6 promoter] (PMID 15336321)
- [indole-3-carbinol co-treated with Diethylnitrosamine co-treated with Acetylcysteine] results in decreased expression of UHRF1 mRNA (PMID 22129741)
- Acetylcysteine inhibits the reaction [cobaltous chloride results in increased expression of VEGFA mRNA] (PMID 21804221)
- [indole-3-carbinol co-treated with Diethylnitrosamine co-treated with Acetylcysteine] results in decreased expression of VEGFB mRNA (PMID 22129741)
- Acetylcysteine inhibits the reaction [[indole-3-carbinol co-treated with Diethylnitrosamine] results in increased expression of VMO1 mRNA] (PMID 22129741)
- [indole-3-carbinol co-treated with Diethylnitrosamine co-treated with Acetylcysteine] results in decreased expression of VMO1 mRNA (PMID 22129741)
- [indole-3-carbinol co-treated with Diethylnitrosamine co-treated with Acetylcysteine] results in increased expression of VNN1 mRNA (PMID 22129741)
- Acetylcysteine inhibits the reaction [Arsenic Trioxide results in increased expression of XBP1 protein] (PMID 21145380)
- Acetylcysteine inhibits the reaction [Sodium Fluoride results in increased splicing of XBP1 mRNA] (PMID 30633982)
- Acetylcysteine promotes the reaction [Acrylonitrile results in increased expression of XRCC6 mRNA] (PMID 26332274)
- [indole-3-carbinol co-treated with Diethylnitrosamine co-treated with Acetylcysteine] results in decreased expression of ZBTB16 mRNA (PMID 22129741)
- [indole-3-carbinol co-treated with Diethylnitrosamine co-treated with Acetylcysteine] results in decreased expression of ZDHHC19 mRNA (PMID 22129741)
- [indole-3-carbinol co-treated with Diethylnitrosamine co-treated with Acetylcysteine] results in decreased expression of ZFHX4 mRNA (PMID 22129741)
- [indole-3-carbinol co-treated with Diethylnitrosamine co-treated with Acetylcysteine] results in decreased expression of ZFP395 mRNA (PMID 22129741)

Effects on cell and tissue processes:
- Acetylcysteine inhibits the reaction [Glucose inhibits the reaction [AGT protein modified form results in increased adenylate cyclase-inhibiting G protein-coupled receptor signaling pathway]], in Embryo, Mammalian, Aorta, Thoracic, Muscle, Smooth, Vascular, Cell Line (PMID 18441196)
- Acetylcysteine inhibits the reaction [Glucose inhibits the reaction [atrial natriuretic factor (4-23)NH2, de-Gln(18)-de-Ser(19)-de-Gly(20,22)-de-Leu(21)- results in increased adenylate cyclase-inhibiting G protein-coupled receptor signaling pathway]], in Embryo, Mammalian, Aorta, Thoracic, Muscle, Smooth, Vascular, Cell Line (PMID 18441196)
- Acetylcysteine inhibits the reaction [Glucose inhibits the reaction [Oxotremorine results in increased adenylate cyclase-inhibiting G protein-coupled receptor signaling pathway]], in Embryo, Mammalian, Aorta, Thoracic, Muscle, Smooth, Vascular, Cell Line (PMID 18441196)
- Acetylcysteine inhibits the reaction [Acetaminophen results in decreased alkaline phosphatase activity], in Liver (PMID 20804811)
- Acetylcysteine inhibits the reaction [Acetaminophen results in increased alkaline phosphatase activity], in Plasma (PMID 20804811)
- Acetylcysteine inhibits the reaction [Mercuric Chloride results in increased alkaline phosphatase activity], in Liver (PMID 24485406)
- Selenium promotes the reaction [Acetylcysteine inhibits the reaction [Mercuric Chloride results in increased alkaline phosphatase activity]], in Liver (PMID 24485406)
- [Indomethacin affects amino acid metabolic process] which results in decreased abundance of Acetylcysteine, in Urine (PMID 36868495)
- Acetylcysteine inhibits the reaction [Atrazine promotes the reaction [CGA protein results in increased androgen biosynthetic process]], in Leydig Cells, Cells, Cultured (PMID 27554787)
- Acetylcysteine inhibits the reaction [CGA protein results in increased androgen biosynthetic process], in Leydig Cells, Cells, Cultured (PMID 27554787)
